LCP1: innate immunity interactions
Curated in InnateDB. Organism: Homo sapiens.

- CSF2RB interacts with LCP1 (physical association). anti bait coimmunoprecipitation, eosinophil, PMID 21525390
- Complex of 6 interactors (physical association). anti bait coimmunoprecipitation, eosinophil, PMID 21525390
- IL7R interacts with LCP1 (physical association). anti bait coimmunoprecipitation, CD4-positive helper T cell, PMID 20167604
- LCP1 interacts with CSF2RA (physical association). anti bait coimmunoprecipitation, eosinophil, PMID 21525390
- LCP1 interacts with UBB (physical association). deubiquitinase assay, T cell, T-lymphocyte cell line, PMID 24816145
- PRKCB interacts with LCP1 (physical association). anti bait coimmunoprecipitation, eosinophil, PMID 21525390